Argininosuccinate lyase (gene ARGH, UniProt A1AID8, HMDBP12510); also called ASAL, Arginosuccinase

Organism: Escherichia coli APEC O1
EC: 4.3.2.1
Domains: Lyase_1 (PF00206), ASL_C2 (PF14698)

Reactions
reaction R01086 (experimental data)

Pathways
Alanine, aspartate and glutamate metabolism (map00250); Arginine biosynthesis (map00220); Biosynthesis of amino acids (map01230); Biosynthesis of secondary metabolites (map01110); L-arginine biosynthesis

Associated metabolites
Carbamoyl

Gene Ontology
Biological process: arginine biosynthetic process via ornithine
Cellular component: cytoplasm
Molecular function: argininosuccinate lyase activity

References
PMID 17293413